Niclosamide
organism not stated, Comparative Toxicogenomics Database, MeSH D009534

Niclosamide affects the expression of:
- PLAUR, SERPINE1 (PMID 21788198)

Niclosamide results in decreased expression of:
- CCL2 (PMID 21788198)

Effects on cell and tissue processes:
- Niclosamide results in decreased cell population proliferation, in Ovary, Neoplastic Stem Cells (PMID 24552774)
